FHIT
Type: protein
Organism: Homo sapiens
Identifier: P49789
Protein name: Bis(5'-adenosyl)-triphosphatase

Curated causal relations that act on it:
SRC (Proto-oncogene tyrosine-protein kinase Src) up-regulates the activity of FHIT by phosphorylation at Tyr114 (FHRNDSIyEELQKHD).
  Evidence (PMID 15835917; in vitro): The human tumor suppressor Fhit is a homodimeric histidine triad (HIT) protein of 147 amino acids which has Ap3A hydrolase activity. We have recently discovered that Fhit is phosphorylated in vivo and is phosphorylated in vitro by Src kinaseMALDI-TOF and HPLC-ESI tandem mass spectrometry of intact Fhit and proteolytic peptides of Fhit demonstrated that Fhit is phosphorylated on Y114 on either one or both subunitsThe decreases in the values of Km and kcat for the phosphorylated forms in comparison to those of unphosphorylated Fhit favor the formation and lifetime of the Fhit_Ap3A complex, which may enhance the tumor suppressor activity of Fhit.